NUP54: pathway-derived functional interactions
Reactome functional interaction network. Organism: Homo sapiens.

NUP54 acts on [activation, catalysis, same complex, shared input] KPNB1, RAN.
NUP54 acts on [activation, catalysis] KPNA1.
NUP54 acts on [activation, same complex, shared input] ALYREF, CASC3, EIF4A3, MAGOH, MAGOHB, NCBP1, NCBP2, NXF1, NXF2, NXT1, POLDIP3, RBM8A, RNPS1, SRRM1, UPF3B, XPO1.
NUP54 acts on [activation, shared input] CDC40, CHTOP, DHX38, SARNP, SLU7, SRSF1, SRSF11, SRSF2, SRSF3, SRSF4, SRSF5, SRSF6, SRSF7, SRSF9, THOC1, THOC2, THOC3, THOC5, THOC6, THOC7, U2AF1, U2AF1L4, U2AF2, ZC3H11A.
NUP54 acts on [activation] CPSF1, CPSF2, CPSF3, CPSF4, DDX20, EIF4E, FIP1L1, GEMIN2, GEMIN4, GEMIN5, GEMIN6, GEMIN7, GEMIN8, PHAX, SLBP, SMN1, SNRPB, SNRPD1, SNRPD2, SNRPD3, SNRPE, SNRPF, SNRPG, SNUPN, SYMPK, WDR33.
NUP54 acts on [catalysis, same complex, shared input] RANBP2.
NUP54 acts on [catalysis, same complex] UBE2I.
NUP54 acts on [catalysis, same reaction] KPNA2.
NUP54 acts on [catalysis] AGO2, AURKB, BIRC5, CDCA8, GCK, GCKR, HDAC4, HIKESHI, HNRNPC, HSPA1B, INCENP, IPO8, KPNA3, KPNA4, KPNA5, KPNA7, MDM2, PML, SP100, SUMO1, SUMO2, SUMO3, TOP2A, XPOT.
NUP54 inhibits (-) [inhibition] IRF3, IRF7.
NUP54 is acted on by [catalysis] CCNB1, CCNB2, CDK1, NEK6, NEK9.
NUP54 is functionally linked, without direction, to [same complex, shared input] AAAS, AHCTF1, BANF1, HMGA1, NDC1, NPM1, NUP107, NUP133, NUP153, NUP155, NUP160, NUP188, NUP205, NUP210, NUP214, NUP35, NUP37, NUP42, NUP43, NUP50, NUP58, NUP62, NUP85, NUP88, NUP93, NUP98, POM121, POM121C, PSIP1, RAE1, SEC13, SEH1L, TPR.
NUP54 is functionally linked, without direction, to [same complex] RANGAP1.
NUP54 is functionally linked, without direction, to [same reaction] GLE1, PIAS3.
NUP54 is functionally linked, without direction, to [shared input] DYNC1H1, DYNC1I1, DYNC1I2, DYNC1LI1, DYNC1LI2, DYNLL1, DYNLL2.
NUP54 is inhibited by (-) [inhibition] ISG15.